One subsystem of iCBG21FR (BioModels MODEL2102050001), a genome-scale metabolic model of Corynebacterium glutamicum ATCC 13032: 14 reactions and 15 genes.

- 2 Ferrocytochrome c + 0.5 O2 -> H2O + 2 Ferricytochrome c in the cytosol. CYO1b, encoded by lcl_NC_006958_1_prot_WP_003859659_1_2085 and lcl_NC_006958_1_prot_WP_011014455_1_1528 and lcl_NC_006958_1_prot_WP_011014951_1_2087 and lcl_NC_006958_1_prot_WP_011015188_1_2403.
- S-Adenosyl-L-methionine + L-Homocysteine -> L-Methionine + S-Adenosyl-L-homocysteine + H+ in the cytosol. Homocysteine S-methyltransferase (EC 2.1.1.-, 2.1.1.10), encoded by lcl_NC_006958_1_prot_WP_011013645_1_418.
- D-Glycerate 2-phosphate <-> 3-Phospho-D-glycerate in the cytosol. Phosphoglycerate mutase (EC 5.4.2.11, 5.4.2.12, 5.4.2.1), encoded by lcl_NC_006958_1_prot_WP_003855496_1_392 or lcl_NC_006958_1_prot_WP_003859605_1_2123 or lcl_NC_006958_1_prot_WP_011013662_1_443.
- 2 5-Amino-4-oxopentanoate -> Porphobilinogen + 2 H2O + H+ in the cytosol. Porphobilinogen synthase (EC 4.2.1.24), encoded by lcl_NC_006958_1_prot_WP_011013646_1_420.
- 4 Porphobilinogen + H2O -> Hydroxymethylbilane + 4 Ammonium in the cytosol. Hydroxymethylbilane synthase (EC 2.5.1.61, 4.3.1.8), encoded by lcl_NC_006958_1_prot_WP_011013637_1_406.
- Hydroxymethylbilane -> Uroporphyrinogen III + H2O in the cytosol. Uroporphyrinogen-III synthase (EC 4.2.1.75), encoded by lcl_NC_006958_1_prot_WP_011013645_1_418.
- 2 S-Adenosyl-L-methionine + Uroporphyrinogen III -> Dihydrosirohydrochlorin + 2 S-Adenosyl-L-homocysteine + H+ in the cytosol. Uroporphyrinogen methyltransferase (EC 2.1.1.107), encoded by lcl_NC_006958_1_prot_WP_011014811_1_1896.
- Dihydrosirohydrochlorin + Nicotinamide adenine dinucleotide -> Nicotinamide adenine dinucleotide - reduced + Sirohydrochlorin + H+ in the cytosol. Sirohydrochlorin dehydrogenase (NAD) (EC 1.3.1.76), encoded by lcl_NC_006958_1_prot_WP_011014811_1_1896.
- Fe2+ + Sirohydrochlorin -> 3 H+ + Siroheme in the cytosol. Sirohydrochlorin ferrochelatase (EC 4.99.1.4), encoded by lcl_NC_006958_1_prot_WP_011014811_1_1896.
- Dihydrosirohydrochlorin + Nicotinamide adenine dinucleotide -> Sirohydrochlorin 2 + Nicotinamide adenine dinucleotide - reduced + 2 H+ in the cytosol. SHCHD3, encoded by lcl_NC_006958_1_prot_WP_011014811_1_1896.
- Sirohydrochlorin 2 + Fe2+ -> 2 H+ + Siroheme in the cytosol. SHCHF2, encoded by lcl_NC_006958_1_prot_WP_011014811_1_1896.
- 4 H+ + Uroporphyrinogen III -> Coproporphyrinogen III + 4 CO2 in the cytosol. Uroporphyrinogen decarboxylase (uroporphyrinogen III) (EC 4.1.1.37), encoded by lcl_NC_006958_1_prot_WP_011265560_1_424.
- Protoporphyrinogen IX + 1.5 O2 -> 3 H2O + Protoporphyrin in the cytosol. Protoporphyrinogen oxidase (aerobic) (EC 1.3.3.4), encoded by lcl_NC_006958_1_prot_WP_011014198_1_1165 or lcl_NC_006958_1_prot_WP_011265561_1_425.
- Protoporphyrin + Fe2+ -> 2 H+ + Protoheme in the cytosol. Ferrochelatase (EC 4.99.1.1), encoded by lcl_NC_006958_1_prot_WP_011014434_1_1496.

Subsystem: G cgb00860